A human signalling or metabolic network element (an asterisk marks a variant)

[Definition]
US3 -| TLR3

[Steps]
1. US3 inhibits TLR3.

[Perturbants]
  K19439 (US3)  US3; Simplexvirus serine/threonine-protein kinase US3

[Genes]
  TLR3; toll like receptor 3 (GeneID 7098)

This network is HSV US3 to TLR3-NFKB signaling pathway.
KEGG network element N00564, Homo sapiens
Type: Pathogen

[Network maps]
  Herpes simplex virus 1 (HSV-1) (nt06168)

[Pathways]
  Herpes simplex virus 1 infection (hsa05168)

[Diseases]
  Herpes simplex virus infection (H00365)

[References]
  Su C et al. Evasion of host antiviral innate immunity by HSV-1, an update. Virol J 13:38 (2016) doi:10.1186/s12985-016-0495-5
  Peri P et al. Herpes simplex virus type 1 Us3 gene deletion influences toll-like receptor responses in cultured monocytic cells. Virol J 5:140 (2008) doi:10.1186/1743-422X-5-140
